Reactions and enzymes of one metabolic pathway
1. L-arginine + H2O + O2 = 5-guanidino-2-oxopentanoate + NH3 + H2O2
   enzyme: L-lysine oxidase (EC 1.4.3.14); L-amino-acid oxidase (EC 1.4.3.2) [Homo sapiens IL4I1; Mus musculus Il4i1; Bacillus subtilis subsp. subtilis str. 168 yobN]; L-arginine oxidase (EC 1.4.3.25) [Homo sapiens IL4I1; Mus musculus Il4i1]
   note: natural substrates
   ids: MetaCyc ARG-OXIDATION-RXN; SABIO-RK 968; BRENDA BR51927
2. 5-guanidino-2-oxopentanoate = 4-guanidinobutanal + CO2
   enzyme: 5-guanidino-2-oxopentanoate decarboxylase (EC 4.1.1.75)
   note: natural substrates
   ids: KEGG R03178; MetaCyc 4.1.1.75-RXN; BRENDA BR336
3. 4-guanidinobutanal + NAD+ + H2O = 4-guanidinobutanoate + NADH + H+
   enzyme: aminobutyraldehyde dehydrogenase (EC 1.2.1.19) [Homo sapiens ALDH1A1, ALDH9A1, ALDH2; Mus musculus Aldh1a1, Aldh9a1, Aldh2; Escherichia coli K-12 patD, puuC; Arabidopsis thaliana ALDH10A8, ALDH10A9]; aldehyde dehydrogenase (NAD+) (EC 1.2.1.3) [Homo sapiens ALDH1A1, ALDH1B1, ALDH3A2, ALDH3B2, ALDH7A1, ALDH9A1, ALDH2; Mus musculus Aldh1a1, Aldh1a7, Aldh1b1, Aldh3a2, Aldh3b2, Aldh3b3, Aldh7a1, Aldh9a1, Aldh2; Saccharomyces cerevisiae S288C ALD2, ALD3, HFD1; Arabidopsis thaliana ALDH22A1, ALDH2B4, ALDH2B7, ALDH2C4, ALDH3F1, ALDH3H1, ALDH3I1, ALDH7B4; Bacillus subtilis subsp. subtilis str. 168 ywdH, aldX, dhaS, aldY]; 4-trimethylammoniobutyraldehyde dehydrogenase (EC 1.2.1.47) [Homo sapiens ALDH9A1; Mus musculus Aldh9a1; Arabidopsis thaliana ALDH10A8, ALDH10A9]; gamma-guanidinobutyraldehyde dehydrogenase (EC 1.2.1.54) [Arabidopsis thaliana ALDH10A8, ALDH10A9]; betaine-aldehyde dehydrogenase (EC 1.2.1.8) [Homo sapiens ALDH7A1; Mus musculus Aldh7a1; Escherichia coli K-12 betA, betB; Arabidopsis thaliana ALDH10A8, ALDH10A9; Bacillus subtilis subsp. subtilis str. 168 gbsA]
   note: natural substrates
   ids: KEGG R03177; MetaCyc 1.2.1.54-RXN; SABIO-RK 3007; BRENDA BR29413
4. 4-guanidinobutanoate + H2O = 4-aminobutanoate + urea
   enzyme: D-arginase (EC 3.5.3.10); Guanidinopropionase (EC 3.5.3.17) [Homo sapiens AGMAT; Mus musculus Agmat]; guanidinoacetase (EC 3.5.3.2); guanidinobutyrase (EC 3.5.3.7) [Homo sapiens AGMAT; Mus musculus Agmat]
   note: natural substrates
   ids: KEGG R01990; MetaCyc GUANIDINOBUTYRASE-RXN; SABIO-RK 2030; BRENDA BR22731
Gene names in square brackets are Swiss-Prot proteins with that EC number.

Pathway: L-arginine degradation VIII (arginine oxidase pathway) (MetaCyc pathway; reactions matched in BKMS-react)